iSbBS512_1146: Glutamate Metabolism
Organism: Shigella boydii CDC 3083-94
6 reactions and 9 genes.

1. Glutaminase (GLUNpp), EC 6.3.5.2, 4.3.3.6, 6.3.5.5, 1.4.7.1, 6.3.5.4, 3.5.1.2, 6.3.4.2, 1.4.1.13, 3.5.1.38
   L-Glutamine + H2O -> L-Glutamate + Ammonium  (periplasm)
   Genes: ansB [SbBS512_E3389]

2. Glutamine synthetase (GLNS), EC 6.3.1.2
   ATP + L-Glutamate + Ammonium -> ADP + L-Glutamine + H+ + Phosphate  (cytosol)
   Genes: glnA [SbBS512_E4346] or puuA [SbBS512_E1533]

3. Glutaminase (GLUN), EC 6.3.5.2, 4.3.3.6, 6.3.5.5, 1.4.7.1, 6.3.5.4, 3.5.1.2, 6.3.4.2, 1.4.1.13, 3.5.1.38
   L-Glutamine + H2O -> L-Glutamate + Ammonium  (cytosol)
   Genes: pabB [SbBS512_E2073] or glsA [SbBS512_E0420] or glsA [SbBS512_E1682]

4. Glutamate Decarboxylase (GLUDC), EC 4.1.1.15
   L-Glutamate + H+ -> 4-Aminobutanoate + CO2  (cytosol)
   Genes: gadB [SbBS512_E1756]

5. Glutamate dehydrogenase (NADP) (GLUDy), EC 1.4.1.13, 1.4.1.3, 1.4.1.4
   L-Glutamate + H2O + NADP+ <-> 2-Oxoglutarate + H+ + NADPH + Ammonium  (cytosol)
   Genes: gdhA [SbBS512_E2014]

6. Glutamate synthase (NADPH) (GLUSy), EC 1.4.1.13
   2-Oxoglutarate + L-Glutamine + H+ + NADPH -> 2 L-Glutamate + NADP+  (cytosol)
   Genes: gltB [SbBS512_E3558] and gltD [SbBS512_E3557]

Genes: glnA, puuA, gadB, gdhA, pabB, glsA, ansB, gltB, gltD